(4-amino-1,4-dihydro-3-(2-pyridyl)-5-thioxo-1,2,4-triazole)copper(II)
Homo sapiens, Comparative Toxicogenomics Database, MeSH C517041

(4-amino-1,4-dihydro-3-(2-pyridyl)-5-thioxo-1,2,4-triazole)copper(II) results in increased expression of mRNA:
- AARS1, ABHD5, ABL2, ACP1, AHSA1, AKAP17A, ALG2, AMMECR1L, ANG, ANKRD1, ANKZF1, AP5Z1, ARC, ARF4, ASB1, ASB3, ASNS, ATF7IP2, ATP6V0B, ATP6V1C1, ATP6V1D, ATP6V1G1, CSRNP1, AZIN1, BAG3, BCCIP, BCL2A1, BNIP2, BRF2, BTG1, BTG2, BUD31, C11orf96, C1orf52, CARF, CARS1, CASP4, CBLB, CCDC59, CCDC71, CCNB1IP1, CCNL1, CDC40, CDK2AP2, CDKN1A, CDKN1C, CEBPG, CHIC2, CHORDC1, CKAP2L, CLK1, CLU, CNBP, COPS2, CPTP, CREBRF, CRELD2, CRIPT, CRYAB, CSGALNACT2, CT45A2, CTH, CTNNBL1, DAGLB, DAP3, DCAF13, DDA1, DDIT3, DDR2, DDX39A, DEDD2, DERL2, DLL1, DLX2, DNAJA1, DNAJA4, DNAJB1, DNAJB11, DNAJB4, DNAJB6, DNAJB9, DNAJC3, DNAJC7, DPH3, DUSP1, DUSP2, DUSP5, DYRK3, EIF1AD, EIF1B, EIF4EBP3, ELOVL5, EMC3, EML2, EPB41L4A-AS1, ERN1, ERP44, ETV3, ETV5, FAM107B, MIMS1, FAM32A, FBXW7, FDXR, FICD, FKBP1A, FOS, FOSB, FTL, GABARAPL1, GABARAPL2, GABPB2, GADD45A, GADD45B, GARS1, GCC1, GCLM, GFPT1, GLA, GMPPA, GNL2, GOSR2, GOT1, GPT2, GRPEL1, GTPBP2, GTPBP4, H2AC18, H2AC20, H2BC12, HERPUD1, HES1, HEY1, HMBOX1, HMGCS1, HMOX1, HNRNPA1, HNRNPA2B1, HSP90AA1, HSPA14, HSPA1A, HSPA1B, HSPA1L, HSPA2, HSPA5, HSPA6, HSPA8, HSPA9, HSPD1, HSPE1 (PMID 19561079)
- HSPH1, HTRA3, HYOU1, ID2, IER2, IER5, IFRD1, IGF2-AS, IL11, ING1, INSIG1, INTS5, ISY1, JARID2, JMY, JUND, KBTBD8, KCNN2, KDM6B, KHDC4, KLF10, KPNA4, LAMTOR3, LCP1, LMNB1, LSM1, LURAP1L, MACO1, MAFB, MAFG, MAGOH, MANF, MAP1LC3B, MCL1, MED10, MEF2D, MIDN, MIR22HG, MIR7-3HG, MLLT11, MMP3, MOAP1, MRLC2, MSC, MT1F, MT1H, MT1JP, MT1M, MT1X, MT2A, MTHFD2, MYNN, NAA50, NAMPT, NCBP2, MT-ND4, MT-ND5, NDRG1, NIBAN1, NIFK, NKX3-1, BAMBI, NOP58, NR4A2, NRBF2, NRIP3, NUCB2, NUDT16L2P, NUDT9, NUP58, NXF1, OSBP, OSER1, OSGIN1, OTULIN, PAQR4, PASD1, PCK2, PDIA4, PDRG1, PEA15, PGM3, PIGA, PIP4K2A, PITHD1, PLPP5, PLRG1, PMAIP1, PMM2, POLR2C, POMGNT2, PPP1R15A, PPP1R15B, PPP2CA, PPP6C, PRICKLE1, PRPF18, PSAT1, PSMB6, PSMC4, PSME4, PTGES3, PXDC1, PYCR1, QRICH1, RAB21, RAB7A, RAB8B, RAE1, RASD1, RBM18, RCAN1, RFPL4A, RGS2, RGS3, RHEB, RIOK1, RLF, RNF114, RPF2, RPF2P1, RSL24D1, RSRC2, RTN4, SARS1, SAT1, SBDS, SECISBP2, SCML1, SDE2, SDF2L1, SEC11C, SEC22B, SEC24A, SEC24D, SEC31A, SELENOK, SELENOS, SENP5, SERP1, SERPINB8, SERTAD1, SESN2, SRSF3, SKIL, SLC30A1, SLC30A3, SLC30A7, SLC33A1, SLC39A9 (PMID 19561079)
- SLC3A2, SLC6A15, SLC7A5, SLC7A5P2, SLC9A1, SLU7, SMAD7, SNAP23, SNIP1, SNRPA, SNX3, SOD1, SPAG9, SRP14, SRXN1, SYVN1, TAF7, TAGLN3, TAX1BP1, TBC1D15, TCP1, TDG, TES, TFB2M, TFIP11, TFRC, TMEM203, TMEM50B, TMUB2, TOP1, TOP2A, TP53I3, TPRN, TRIB3, TRIML2, TSPYL2, TUBB, TUFT1, UAP1, UBB, UBC, UBQLN1, UFD1, UFM1, UGDH, UPP1, UQCC4, USP17L2, USP53, USPL1, UTP11, VCX, VCX2, VPS37B, WARS1, WIPI1, XBP1, YKT6, YRDC, YTHDC1, YTHDF3, ZBTB43, ZFAND2A, ZFC3H1, ZFP36, ZNF12, ZNF267, ZNF280A, ZNF281, ZNF417, ZNF830, ZRANB2, ZSWIM6 (PMID 19561079)

(4-amino-1,4-dihydro-3-(2-pyridyl)-5-thioxo-1,2,4-triazole)copper(II) results in decreased expression of mRNA:
- ABHD10, ADPRS, ANKHD1, ANKHD1-EIF4EBP3, ARHGAP22, ARHGEF3, ASXL1, ATAD2, B3GALT6, BCAR3, BLOC1S2, BOLA1, C11orf24, C11orf68, CBR3, CCNE2, CDC42EP2, CDCA7, CDKN2C, CHAF1B, CHAMP1, CWC25, DCTPP1, DHX32, DUSP4, E2F2, EXOSC4, FAM20C, FBXL5, FBXO5, FST, FZD2, GARRE1, GAS2L1, GEMIN4, GINS2, GMNN, HJURP, HPS6, HSP90B1, HYAL2, IMP3, IRS1, ISCA2, KCTD14, KLF9, KLHL9, LSM10, LSMEM1, MCM10, MCM2, MCM3, MCM4, METTL1, METTL13, MMGT1, MSTO1, N4BP1, NCAPH, MT-ND6, NRIP1, NUDT16, PCNA, PEX11B, PHLDA1, PLK2, POGK, POLRMT, PRAG1, PSD3, RASSF7, RGS4, RPP25L, RTKN, RTL6, RUNX3, SAC3D1, SCO2, SESN1, SHPK, SKP2, SLC39A14, SLC7A5P1, SLF2, SMAD3, SOX9, SPRY2, SYNJ2, THAP7, THBS1, THBS2, TIGD5, TMEM41B, TMEM60, TNS3, TOR1AIP2, TSC22D1, TUBA3C, UHRF1, WDR6, ZBTB24, ZFP36L1, ZNF34, ZNF394, ZNF791, ZNHIT2 (PMID 19561079)

(4-amino-1,4-dihydro-3-(2-pyridyl)-5-thioxo-1,2,4-triazole)copper(II) results in increased phosphorylation of protein:
- EIF2AK3, EIF2S1 (PMID 19561079)

(4-amino-1,4-dihydro-3-(2-pyridyl)-5-thioxo-1,2,4-triazole)copper(II) results in increased expression of protein:
- ATF4 (PMID 19561079)

(4-amino-1,4-dihydro-3-(2-pyridyl)-5-thioxo-1,2,4-triazole)copper(II) results in increased expression of mRNA alternative form:
- XBP1 (PMID 19561079)

Interactions in context:
- EIF2S1 protein modified form affects the susceptibility to (4-amino-1,4-dihydro-3-(2-pyridyl)-5-thioxo-1,2,4-triazole)copper(II) (PMID 19561079)
